Curated chemical-gene interactions, Comparative Toxicogenomics Database
Organism: Rattus norvegicus

Interactions in context:
- the compound inhibits the reaction [ethylcholine aziridinium results in increased expression of NGFR protein] (PMID 15680337)

Effects on cell and tissue processes:
- [Nicotine affects cartilage development] which results in decreased abundance of the compound, in Fetus, Growth Plate, Cartilage, Chondrocytes (PMID 34245815)

Compound: Glycosaminoglycans (MeSH D006025)
